# pleckstrin homology domain-containing family G member 1/2/3
KEGG ortholog K23859
Symbol: PLEKHG1_2_3

Diseases
* Leukodystrophy and acquired microcephaly with or without dystonia (H02377)

Functional classification
* KEGG Orthology (KO) > Brite Hierarchies > Protein families: signaling and cellular processes > Domain-containing proteins not elsewhere classified
* Domain-containing proteins not elsewhere classified > Pleckstrin homology (PH) domain-containing proteins > Other PH domain-containing proteins

Genes in model organisms
* Homo sapiens (human): PLEKHG3, PLEKHG1, PLEKHG2
* Mus musculus (house mouse): Plekhg2, Plekhg1, Plekhg3
* Drosophila melanogaster (fruit fly): GEFmeso
* Caenorhabditis elegans (nematode): uig-1
* Rattus norvegicus (rat): Plekhg2, Plekhg3, Plekhg1
* Danio rerio (zebrafish): 101885278, si:ch73-212j7.3, 101886810, plekhg2

Cross-references
* GO: 0005089

References
* Gray KJ et al. Gene-Centric Analysis of Preeclampsia Identifies Maternal Association at PLEKHG1. Hypertension 72:408-416 (2018) doi:10.1161/HYPERTENSIONAHA.117.10688
* Ueda H et al. Heterotrimeric G protein betagamma subunits stimulate FLJ00018, a guanine nucleotide exchange factor for Rac1 and Cdc42. J Biol Chem 283:1946-53 (2008) doi:10.1074/jbc.M707037200
* Nguyen TT et al. PLEKHG3 enhances polarized cell migration by activating actin filaments at the cell front. Proc Natl Acad Sci U S A 113:10091-6 (2016) doi:10.1073/pnas.1604720113
